A KEGG ortholog group

Functional classification:
  KEGG Orthology (KO) > Not Included in Pathway or Brite > Unclassified: metabolism > Enzymes with EC numbers
  Enzymes > 3. Hydrolases > 3.5  Acting on carbon-nitrogen bonds, other than peptide bonds > 3.5.99  In other compounds > 3.5.99.8  this ortholog

The ortholog described above: 5-nitroanthranilic acid aminohydrolase
KEGG ortholog K20763
Symbol: naaA
EC: 3.5.99.8

References:
  Qu Y and Spain JC. Biodegradation of 5-nitroanthranilic acid by Bradyrhizobium sp. strain JS329. Appl Environ Microbiol 76:1417-22 (2010) doi:10.1128/AEM.02816-09
